# hsa-miR-6767-5p

Organism: Homo sapiens
Source: miRTarBase
Content: experimentally tested microRNA to target interactions; genes are those of the organism named

Weak evidence from HITS-CLIP, PMID 19536157 (1):
THBS2

Weak evidence from HITS-CLIP, PMID 23824327 (2):
NAV1 STARD7

Weak evidence from PAR-CLIP, PMID 26701625 (2):
KCTD5 MLLT1
